Kinetic measurements of one enzymatic reaction
Lupinus luteus: acid phosphatase (EC 3.1.3.2). Source: Purification and characterization of acid phosphatase from yellow lupin (Lupinus luteus) seeds (PMID 9300805).
  - forward direction; tissue seed; rate law Michaelis-Menten; recombinant; pH 5.4, 30 °C; Vmax 0.03553 ± 0.001883 katal g^-1, Vmax/Km(L-Threonine O-3-phosphate) 30.12 katal M^-1 g^-1, Km(L-Threonine O-3-phosphate) 0.00118 ± 0.00018 M

Reaction: H2O + L-Threonine O-3-phosphate <-> Phosphate + L-Threonine (SABIO-RK)